MNXR181918: aldehyde dehydrogenase [NAD(P)+]

Reaction: NADH + (11E,13Z)-icosa-11,14-dienoate = levopimaradienal + NAD(+) + H2O
Not balanced or not checked.
Compounds:
- NADH (MNXM10; chebi:57945), C21H27N7O14P2, charge -2, SMILES NC(=O)C1=CN([C@@H]2O[C@H](COP(=O)([O-])OP(=O)([O-])OC[C@H]3O[C@@H](N4C=NC5=C4N=CN=C5N)[C@H](O)[C@@H]3O)[C@@H](O)[C@H]2O)C=CC1
- (11E,13Z)-icosa-11,14-dienoate (MNXM30419; metacycM:CPD-9844), C20H35O2, charge -1, SMILES CCCCCC/C=C\C=C\CCCCCCCCCC(=O)[O-]
- levopimaradienal (MNXM734867; metacycM:CPD-8707), C20H30O, charge 0, SMILES CC(C)C1=CC[C@H]2C(=C1)CCC1[C@]2(C)CCC[C@@]1(C)C=O
- NAD(+) (MNXM8; chebi:57540), C21H26N7O14P2, charge -1, SMILES NC(=O)C1=CC=C[N+]([C@@H]2O[C@H](COP(=O)([O-])OP(=O)([O-])OC[C@H]3O[C@@H](N4C=NC5=C4N=CN=C5N)[C@H](O)[C@@H]3O)[C@@H](O)[C@H]2O)=C1
- H2O (WATER; mnx:WATER), H2O, charge 0, SMILES [H]O[H]
EC numbers: 1.2.1.5 (aldehyde dehydrogenase [NAD(P)(+)])

The same reaction in each source database:
- ModelSEED rxn36608 (aldehyde dehydrogenase [NAD(P)+]; ALDEHYDE-DEHYDROGENASE-NADORNOP+-RXN.c.metaexp.CPD-8707_CPD-9844_NAD_NADH; ALDH; aldehyde:NAD(P)+ oxidoreductase): H2O + NAD + 4 H+ + levopimaradienal = NADH + (11E,13Z)-eicosadienoate
